# N1b-N1c:*-C1a:C1a+C1c-C1a+C1c
KEGG reaction class RC02136 (atom-type changes at the reaction centre, the different atoms and the matched atoms)

## Substrate-product pairs
  Nalpha-Methylhistidine / N,N-Dimethylhistidine
  Peptide 2-[3-carboxy-3-(methylammonio)propyl]-L-histidine / Peptide 2-[3-carboxy-3-(dimethylammonio)propyl]-L-histidine
  Levomethadyl acetate / L-alpha-Acetyl-N-normethadol

## Reactions
  Levomethadyl acetate <=> L-alpha-Acetyl-N-normethadol (R08341)
  S-Adenosyl-L-methionine + Peptide 2-[3-carboxy-3-(methylammonio)propyl]-L-histidine <=> S-Adenosyl-L-homocysteine + Peptide 2-[3-carboxy-3-(dimethylammonio)propyl]-L-histidine (R08468)
  S-Adenosyl-L-methionine + Nalpha-Methylhistidine <=> S-Adenosyl-L-homocysteine + N,N-Dimethylhistidine (R10524)

## Pathways
  Drug metabolism - cytochrome P450 (rn00982)

## Orthologs
  cytochrome P450 family 3 subfamily A4 [EC:1.14.13.32 1.14.14.55 1.14.14.56 1.14.14.57 1.14.14.73 1.14.14.-] (K17689)
  diphthine synthase [EC:2.1.1.98] (K20215)
